A mathematical model

110. R110: S0YpPHAmBmm <=> S0YpPeHAmBmm
   rate = k1_110 * S0YpPHAmBmm - k2_110 * S0YpPeHAmBmm
   with k1_110 = 1.2e+06, k2_110 = 5e+08
111. R111: iS0YpPHAmBmm <=> iS0YpPeHAmBmm
   rate = k1_111 * iS0YpPHAmBmm - k2_111 * iS0YpPeHAmBmm
   with k1_111 = 1.2e+06, k2_111 = 5e+08
112. R112: S1YPHAmBmm <=> S1YPeHAmBmm
   rate = k1_112 * S1YPHAmBmm - k2_112 * S1YPeHAmBmm
   with k1_112 = 1.2e+06, k2_112 = 5e+08
113. R113: S1YpPHAmBmm <=> S1YpPeHAmBmm
   rate = k1_113 * S1YpPHAmBmm - k2_113 * S1YpPeHAmBmm
   with k1_113 = 1.2e+06, k2_113 = 5e+08
114. R114: iS1YpPHAmBmm <=> iS1YpPeHAmBmm
   rate = k1_114 * iS1YpPHAmBmm - k2_114 * iS1YpPeHAmBmm
   with k1_114 = 1.2e+06, k2_114 = 5e+08
115. R115: S2YPHAmBmm <=> S2YPeHAmBmm
   rate = k1_115 * S2YPHAmBmm - k2_115 * S2YPeHAmBmm
   with k1_115 = 1.2e+06, k2_115 = 5e+08
116. R116: S2YpPHAmBmm <=> S2YpPeHAmBmm
   rate = k1_116 * S2YpPHAmBmm - k2_116 * S2YpPeHAmBmm
   with k1_116 = 1.2e+06, k2_116 = 5e+08
117. R117: iS2YpPHAmBmm <=> iS2YpPeHAmBmm
   rate = k1_117 * iS2YpPHAmBmm - k2_117 * iS2YpPeHAmBmm
   with k1_117 = 1.2e+06, k2_117 = 5e+08
118. R118: S3YPHAmBmm <=> S3YPeHAmBmm
   rate = k1_118 * S3YPHAmBmm - k2_118 * S3YPeHAmBmm
   with k1_118 = 1.2e+06, k2_118 = 5e+08
119. R119: S3YpPHAmBmm <=> S3YpPeHAmBmm
   rate = k1_119 * S3YpPHAmBmm - k2_119 * S3YpPeHAmBmm
   with k1_119 = 1.2e+06, k2_119 = 5e+08
120. R120: iS3YpPHAmBmm <=> iS3YpPeHAmBmm
   rate = k1_120 * iS3YpPHAmBmm - k2_120 * iS3YpPeHAmBmm
   with k1_120 = 1.2e+06, k2_120 = 5e+08
121. R121: S0YPHmAmBmm <=> S0YPeHmAmBmm
   rate = k1_121 * S0YPHmAmBmm - k2_121 * S0YPeHmAmBmm
   with k1_121 = 1.2e+06, k2_121 = 5e+08
122. R122: S0YpPHmAmBmm <=> S0YpPeHmAmBmm
   rate = k1_122 * S0YpPHmAmBmm - k2_122 * S0YpPeHmAmBmm
   with k1_122 = 1.2e+06, k2_122 = 5e+08
123. R123: iS0YpPHmAmBmm <=> iS0YpPeHmAmBmm
   rate = k1_123 * iS0YpPHmAmBmm - k2_123 * iS0YpPeHmAmBmm
   with k1_123 = 1.2e+06, k2_123 = 5e+08
124. R124: S1YPHmAmBmm <=> S1YPeHmAmBmm
   rate = k1_124 * S1YPHmAmBmm - k2_124 * S1YPeHmAmBmm
   with k1_124 = 1.2e+06, k2_124 = 5e+08
125. R125: S1YpPHmAmBmm <=> S1YpPeHmAmBmm
   rate = k1_125 * S1YpPHmAmBmm - k2_125 * S1YpPeHmAmBmm
   with k1_125 = 1.2e+06, k2_125 = 5e+08
126. R126: iS1YpPHmAmBmm <=> iS1YpPeHmAmBmm
   rate = k1_126 * iS1YpPHmAmBmm - k2_126 * iS1YpPeHmAmBmm
   with k1_126 = 1.2e+06, k2_126 = 5e+08
127. R127: S2YPHmAmBmm <=> S2YPeHmAmBmm
   rate = k1_127 * S2YPHmAmBmm - k2_127 * S2YPeHmAmBmm
   with k1_127 = 1.2e+06, k2_127 = 5e+08
128. R128: S2YpPHmAmBmm <=> S2YpPeHmAmBmm
   rate = k1_128 * S2YpPHmAmBmm - k2_128 * S2YpPeHmAmBmm
   with k1_128 = 1.2e+06, k2_128 = 5e+08
129. R129: iS2YpPHmAmBmm <=> iS2YpPeHmAmBmm
   rate = k1_129 * iS2YpPHmAmBmm - k2_129 * iS2YpPeHmAmBmm
   with k1_129 = 1.2e+06, k2_129 = 5e+08
130. R130: S3YPHmAmBmm <=> S3YPeHmAmBmm
   rate = k1_130 * S3YPHmAmBmm - k2_130 * S3YPeHmAmBmm
   with k1_130 = 1.2e+06, k2_130 = 5e+08
131. R131: S3YpPHmAmBmm <=> S3YpPeHmAmBmm
   rate = k1_131 * S3YpPHmAmBmm - k2_131 * S3YpPeHmAmBmm
   with k1_131 = 1.2e+06, k2_131 = 5e+08
132. R132: iS3YpPHmAmBmm <=> iS3YpPeHmAmBmm
   rate = k1_132 * iS3YpPHmAmBmm - k2_132 * iS3YpPeHmAmBmm
   with k1_132 = 1.2e+06, k2_132 = 5e+08
133. R133: S0YPHABm <=> S0YPeHABm
   rate = k1_133 * S0YPHABm - k2_133 * S0YPeHABm
   with k1_133 = 1.2e+06, k2_133 = 5e+08
134. R134: S0YpPHABm <=> S0YpPeHABm
   rate = k1_134 * S0YpPHABm - k2_134 * S0YpPeHABm
   with k1_134 = 1.2e+06, k2_134 = 5e+08
135. R135: iS0YpPHABm <=> iS0YpPeHABm
   rate = k1_135 * iS0YpPHABm - k2_135 * iS0YpPeHABm
   with k1_135 = 1.2e+06, k2_135 = 5e+08
136. R136: S1YPHABm <=> S1YPeHABm
   rate = k1_136 * S1YPHABm - k2_136 * S1YPeHABm
   with k1_136 = 1.2e+06, k2_136 = 5e+08
137. R137: S1YpPHABm <=> S1YpPeHABm
   rate = k1_137 * S1YpPHABm - k2_137 * S1YpPeHABm
   with k1_137 = 1.2e+06, k2_137 = 5e+08
138. R138: iS1YpPHABm <=> iS1YpPeHABm
   rate = k1_138 * iS1YpPHABm - k2_138 * iS1YpPeHABm
   with k1_138 = 1.2e+06, k2_138 = 5e+08
139. R139: S2YPHABm <=> S2YPeHABm
   rate = k1_139 * S2YPHABm - k2_139 * S2YPeHABm
   with k1_139 = 1.2e+06, k2_139 = 5e+08
140. R140: S2YpPHABm <=> S2YpPeHABm
   rate = k1_140 * S2YpPHABm - k2_140 * S2YpPeHABm
   with k1_140 = 1.2e+06, k2_140 = 5e+08
141. R141: iS2YpPHABm <=> iS2YpPeHABm
   rate = k1_141 * iS2YpPHABm - k2_141 * iS2YpPeHABm
   with k1_141 = 1.2e+06, k2_141 = 5e+08
142. R142: S3YPHABm <=> S3YPeHABm
   rate = k1_142 * S3YPHABm - k2_142 * S3YPeHABm
   with k1_142 = 1.2e+06, k2_142 = 5e+08
143. R143: S3YpPHABm <=> S3YpPeHABm
   rate = k1_143 * S3YpPHABm - k2_143 * S3YpPeHABm
   with k1_143 = 1.2e+06, k2_143 = 5e+08
144. R144: iS3YpPHABm <=> iS3YpPeHABm
   rate = k1_144 * iS3YpPHABm - k2_144 * iS3YpPeHABm
   with k1_144 = 1.2e+06, k2_144 = 5e+08
145. R145: S0YPeHAB <=> S0YPpHmAB
   rate = k1_145 * S0YPeHAB - k2_145 * S0YPpHmAB
   with k1_145 = 3e+09, k2_145 = 3e+08
146. R146: S0YpPeHAB <=> S0YpPpHmAB
   rate = k1_146 * S0YpPeHAB - k2_146 * S0YpPpHmAB
   with k1_146 = 3e+09, k2_146 = 3e+08
147. R147: iS0YpPeHAB <=> iS0YpPpHmAB
   rate = k1_147 * iS0YpPeHAB - k2_147 * iS0YpPpHmAB
   with k1_147 = 3e+09, k2_147 = 3e+08
148. R148: S1YPeHAB <=> S1YPpHmAB
   rate = k1_148 * S1YPeHAB - k2_148 * S1YPpHmAB
   with k1_148 = 3e+09, k2_148 = 3e+08
149. R149: S1YpPeHAB <=> S1YpPpHmAB
   rate = k1_149 * S1YpPeHAB - k2_149 * S1YpPpHmAB
   with k1_149 = 3e+09, k2_149 = 3e+08
150. R150: iS1YpPeHAB <=> iS1YpPpHmAB
   rate = k1_150 * iS1YpPeHAB - k2_150 * iS1YpPpHmAB
   with k1_150 = 3e+09, k2_150 = 3e+08
151. R151: S2YPeHAB <=> S2YPpHmAB
   rate = k1_151 * S2YPeHAB - k2_151 * S2YPpHmAB
   with k1_151 = 3e+09, k2_151 = 3e+08
152. R152: S2YpPeHAB <=> S2YpPpHmAB
   rate = k1_152 * S2YpPeHAB - k2_152 * S2YpPpHmAB
   with k1_152 = 3e+09, k2_152 = 3e+08
153. R153: iS2YpPeHAB <=> iS2YpPpHmAB
   rate = k1_153 * iS2YpPeHAB - k2_153 * iS2YpPpHmAB
   with k1_153 = 3e+09, k2_153 = 3e+08
154. R154: S3YPeHAB <=> S3YPpHmAB
   rate = k1_154 * S3YPeHAB - k2_154 * S3YPpHmAB
   with k1_154 = 3e+09, k2_154 = 3e+08
155. R155: S3YpPeHAB <=> S3YpPpHmAB
   rate = k1_155 * S3YpPeHAB - k2_155 * S3YpPpHmAB
   with k1_155 = 3e+09, k2_155 = 3e+08
156. R156: iS3YpPeHAB <=> iS3YpPpHmAB
   rate = k1_156 * iS3YpPeHAB - k2_156 * iS3YpPpHmAB
   with k1_156 = 3e+09, k2_156 = 3e+08
157. R157: S0YPeHABm <=> S0YPpHmABm
   rate = k1_157 * S0YPeHABm - k2_157 * S0YPpHmABm
   with k1_157 = 3e+09, k2_157 = 3e+08
158. R158: S0YpPeHABm <=> S0YpPpHmABm
   rate = k1_158 * S0YpPeHABm - k2_158 * S0YpPpHmABm
   with k1_158 = 3e+09, k2_158 = 3e+08
159. R159: iS0YpPeHABm <=> iS0YpPpHmABm
   rate = k1_159 * iS0YpPeHABm - k2_159 * iS0YpPpHmABm
   with k1_159 = 3e+09, k2_159 = 3e+08
160. R160: S1YPeHABm <=> S1YPpHmABm
   rate = k1_160 * S1YPeHABm - k2_160 * S1YPpHmABm
   with k1_160 = 3e+09, k2_160 = 3e+08
161. R161: S1YpPeHABm <=> S1YpPpHmABm
   rate = k1_161 * S1YpPeHABm - k2_161 * S1YpPpHmABm
   with k1_161 = 3e+09, k2_161 = 3e+08
162. R162: iS1YpPeHABm <=> iS1YpPpHmABm
   rate = k1_162 * iS1YpPeHABm - k2_162 * iS1YpPpHmABm
   with k1_162 = 3e+09, k2_162 = 3e+08
163. R163: S2YPeHABm <=> S2YPpHmABm
   rate = k1_163 * S2YPeHABm - k2_163 * S2YPpHmABm
   with k1_163 = 3e+09, k2_163 = 3e+08
164. R164: S2YpPeHABm <=> S2YpPpHmABm
   rate = k1_164 * S2YpPeHABm - k2_164 * S2YpPpHmABm
   with k1_164 = 3e+09, k2_164 = 3e+08
165. R165: iS2YpPeHABm <=> iS2YpPpHmABm
   rate = k1_165 * iS2YpPeHABm - k2_165 * iS2YpPpHmABm
   with k1_165 = 3e+09, k2_165 = 3e+08
166. R166: S3YPeHABm <=> S3YPpHmABm
   rate = k1_166 * S3YPeHABm - k2_166 * S3YPpHmABm
   with k1_166 = 3e+09, k2_166 = 3e+08
167. R167: S3YpPeHABm <=> S3YpPpHmABm
   rate = k1_167 * S3YpPeHABm - k2_167 * S3YpPpHmABm
   with k1_167 = 3e+09, k2_167 = 3e+08
168. R168: iS3YpPeHABm <=> iS3YpPpHmABm
   rate = k1_168 * iS3YpPeHABm - k2_168 * iS3YpPpHmABm
   with k1_168 = 3e+09, k2_168 = 3e+08
169. R169: S0YPeHABmm <=> S0YPpHmABmm
   rate = k1_169 * S0YPeHABmm - k2_169 * S0YPpHmABmm
   with k1_169 = 3e+09, k2_169 = 3e+08
170. R170: S0YpPeHABmm <=> S0YpPpHmABmm
   rate = k1_170 * S0YpPeHABmm - k2_170 * S0YpPpHmABmm
   with k1_170 = 3e+09, k2_170 = 3e+08
171. R171: iS0YpPeHABmm <=> iS0YpPpHmABmm
   rate = k1_171 * iS0YpPeHABmm - k2_171 * iS0YpPpHmABmm
   with k1_171 = 3e+09, k2_171 = 3e+08
172. R172: S1YPeHABmm <=> S1YPpHmABmm
   rate = k1_172 * S1YPeHABmm - k2_172 * S1YPpHmABmm
   with k1_172 = 3e+09, k2_172 = 3e+08
173. R173: S1YpPeHABmm <=> S1YpPpHmABmm
   rate = k1_173 * S1YpPeHABmm - k2_173 * S1YpPpHmABmm
   with k1_173 = 3e+09, k2_173 = 3e+08
174. R174: iS1YpPeHABmm <=> iS1YpPpHmABmm
   rate = k1_174 * iS1YpPeHABmm - k2_174 * iS1YpPpHmABmm
   with k1_174 = 3e+09, k2_174 = 3e+08
175. R175: S2YPeHABmm <=> S2YPpHmABmm
   rate = k1_175 * S2YPeHABmm - k2_175 * S2YPpHmABmm
   with k1_175 = 3e+09, k2_175 = 3e+08
176. R176: S2YpPeHABmm <=> S2YpPpHmABmm
   rate = k1_176 * S2YpPeHABmm - k2_176 * S2YpPpHmABmm
   with k1_176 = 3e+09, k2_176 = 3e+08
177. R177: iS2YpPeHABmm <=> iS2YpPpHmABmm
   rate = k1_177 * iS2YpPeHABmm - k2_177 * iS2YpPpHmABmm
   with k1_177 = 3e+09, k2_177 = 3e+08
178. R178: S3YPeHABmm <=> S3YPpHmABmm
   rate = k1_178 * S3YPeHABmm - k2_178 * S3YPpHmABmm
   with k1_178 = 3e+09, k2_178 = 3e+08
179. R179: S3YpPeHABmm <=> S3YpPpHmABmm
   rate = k1_179 * S3YpPeHABmm - k2_179 * S3YpPpHmABmm
   with k1_179 = 3e+09, k2_179 = 3e+08
180. R180: iS3YpPeHABmm <=> iS3YpPpHmABmm
   rate = k1_180 * iS3YpPeHABmm - k2_180 * iS3YpPpHmABmm
   with k1_180 = 3e+09, k2_180 = 3e+08
181. R181: S0YPeHAmB <=> S0YPpHmAmB
   rate = k1_181 * S0YPeHAmB - k2_181 * S0YPpHmAmB
   with k1_181 = 4.8e+08, k2_181 = 3.4e+08
182. R182: S0YpPeHAmB <=> S0YpPpHmAmB
   rate = k1_182 * S0YpPeHAmB - k2_182 * S0YpPpHmAmB
   with k1_182 = 4.8e+08, k2_182 = 3.4e+08
183. R183: iS0YpPeHAmB <=> iS0YpPpHmAmB
   rate = k1_183 * iS0YpPeHAmB - k2_183 * iS0YpPpHmAmB
   with k1_183 = 4.8e+08, k2_183 = 3.4e+08
184. R184: S1YPeHAmB <=> S1YPpHmAmB
   rate = k1_184 * S1YPeHAmB - k2_184 * S1YPpHmAmB
   with k1_184 = 4.8e+08, k2_184 = 3.4e+08
185. R185: S1YpPeHAmB <=> S1YpPpHmAmB
   rate = k1_185 * S1YpPeHAmB - k2_185 * S1YpPpHmAmB
   with k1_185 = 4.8e+08, k2_185 = 3.4e+08
186. R186: iS1YpPeHAmB <=> iS1YpPpHmAmB
   rate = k1_186 * iS1YpPeHAmB - k2_186 * iS1YpPpHmAmB
   with k1_186 = 4.8e+08, k2_186 = 3.4e+08
187. R187: S2YPeHAmB <=> S2YPpHmAmB
   rate = k1_187 * S2YPeHAmB - k2_187 * S2YPpHmAmB
   with k1_187 = 4.8e+08, k2_187 = 3.4e+08
188. R188: S2YpPeHAmB <=> S2YpPpHmAmB
   rate = k1_188 * S2YpPeHAmB - k2_188 * S2YpPpHmAmB
   with k1_188 = 4.8e+08, k2_188 = 3.4e+08
189. R189: iS2YpPeHAmB <=> iS2YpPpHmAmB
   rate = k1_189 * iS2YpPeHAmB - k2_189 * iS2YpPpHmAmB
   with k1_189 = 4.8e+08, k2_189 = 3.4e+08
190. R190: S3YPeHAmB <=> S3YPpHmAmB
   rate = k1_190 * S3YPeHAmB - k2_190 * S3YPpHmAmB
   with k1_190 = 4.8e+08, k2_190 = 3.4e+08
191. R191: S3YpPeHAmB <=> S3YpPpHmAmB
   rate = k1_191 * S3YpPeHAmB - k2_191 * S3YpPpHmAmB
   with k1_191 = 4.8e+08, k2_191 = 3.4e+08
192. R192: iS3YpPeHAmB <=> iS3YpPpHmAmB
   rate = k1_192 * iS3YpPeHAmB - k2_192 * iS3YpPpHmAmB
   with k1_192 = 4.8e+08, k2_192 = 3.4e+08
193. R193: S0YPeHAmBm <=> S0YPpHmAmBm
   rate = k1_193 * S0YPeHAmBm - k2_193 * S0YPpHmAmBm
   with k1_193 = 4.8e+08, k2_193 = 3.4e+08
194. R194: S0YpPeHAmBm <=> S0YpPpHmAmBm
   rate = k1_194 * S0YpPeHAmBm - k2_194 * S0YpPpHmAmBm
   with k1_194 = 4.8e+08, k2_194 = 3.4e+08
195. R195: iS0YpPeHAmBm <=> iS0YpPpHmAmBm
   rate = k1_195 * iS0YpPeHAmBm - k2_195 * iS0YpPpHmAmBm
   with k1_195 = 4.8e+08, k2_195 = 3.4e+08
196. R196: S1YPeHAmBm <=> S1YPpHmAmBm
   rate = k1_196 * S1YPeHAmBm - k2_196 * S1YPpHmAmBm
   with k1_196 = 4.8e+08, k2_196 = 3.4e+08
197. R197: S1YpPeHAmBm <=> S1YpPpHmAmBm
   rate = k1_197 * S1YpPeHAmBm - k2_197 * S1YpPpHmAmBm
   with k1_197 = 4.8e+08, k2_197 = 3.4e+08
198. R198: iS1YpPeHAmBm <=> iS1YpPpHmAmBm
   rate = k1_198 * iS1YpPeHAmBm - k2_198 * iS1YpPpHmAmBm
   with k1_198 = 4.8e+08, k2_198 = 3.4e+08
199. R199: S2YPeHAmBm <=> S2YPpHmAmBm
   rate = k1_199 * S2YPeHAmBm - k2_199 * S2YPpHmAmBm
   with k1_199 = 4.8e+08, k2_199 = 3.4e+08
200. R200: S2YpPeHAmBm <=> S2YpPpHmAmBm
   rate = k1_200 * S2YpPeHAmBm - k2_200 * S2YpPpHmAmBm
   with k1_200 = 4.8e+08, k2_200 = 3.4e+08
201. R201: iS2YpPeHAmBm <=> iS2YpPpHmAmBm
   rate = k1_201 * iS2YpPeHAmBm - k2_201 * iS2YpPpHmAmBm
   with k1_201 = 4.8e+08, k2_201 = 3.4e+08
202. R202: S3YPeHAmBm <=> S3YPpHmAmBm
   rate = k1_202 * S3YPeHAmBm - k2_202 * S3YPpHmAmBm
   with k1_202 = 4.8e+08, k2_202 = 3.4e+08
203. R203: S3YpPeHAmBm <=> S3YpPpHmAmBm
   rate = k1_203 * S3YpPeHAmBm - k2_203 * S3YpPpHmAmBm
   with k1_203 = 4.8e+08, k2_203 = 3.4e+08
204. R204: iS3YpPeHAmBm <=> iS3YpPpHmAmBm
   rate = k1_204 * iS3YpPeHAmBm - k2_204 * iS3YpPpHmAmBm
   with k1_204 = 4.8e+08, k2_204 = 3.4e+08
205. R205: S0YPeHAmBmm <=> S0YPpHmAmBmm
   rate = k1_205 * S0YPeHAmBmm - k2_205 * S0YPpHmAmBmm
   with k1_205 = 4.8e+08, k2_205 = 3.4e+08
206. R206: S0YpPeHAmBmm <=> S0YpPpHmAmBmm
   rate = k1_206 * S0YpPeHAmBmm - k2_206 * S0YpPpHmAmBmm
   with k1_206 = 4.8e+08, k2_206 = 3.4e+08
207. R207: iS0YpPeHAmBmm <=> iS0YpPpHmAmBmm
   rate = k1_207 * iS0YpPeHAmBmm - k2_207 * iS0YpPpHmAmBmm
   with k1_207 = 4.8e+08, k2_207 = 3.4e+08
208. R208: S1YPeHAmBmm <=> S1YPpHmAmBmm
   rate = k1_208 * S1YPeHAmBmm - k2_208 * S1YPpHmAmBmm
   with k1_208 = 4.8e+08, k2_208 = 3.4e+08
209. R209: S1YpPeHAmBmm <=> S1YpPpHmAmBmm
   rate = k1_209 * S1YpPeHAmBmm - k2_209 * S1YpPpHmAmBmm
   with k1_209 = 4.8e+08, k2_209 = 3.4e+08
210. R210: iS1YpPeHAmBmm <=> iS1YpPpHmAmBmm
   rate = k1_210 * iS1YpPeHAmBmm - k2_210 * iS1YpPpHmAmBmm
   with k1_210 = 4.8e+08, k2_210 = 3.4e+08
211. R211: S2YPeHAmBmm <=> S2YPpHmAmBmm
   rate = k1_211 * S2YPeHAmBmm - k2_211 * S2YPpHmAmBmm
   with k1_211 = 4.8e+08, k2_211 = 3.4e+08
212. R212: S2YpPeHAmBmm <=> S2YpPpHmAmBmm
   rate = k1_212 * S2YpPeHAmBmm - k2_212 * S2YpPpHmAmBmm
   with k1_212 = 4.8e+08, k2_212 = 3.4e+08
213. R213: iS2YpPeHAmBmm <=> iS2YpPpHmAmBmm
   rate = k1_213 * iS2YpPeHAmBmm - k2_213 * iS2YpPpHmAmBmm
   with k1_213 = 4.8e+08, k2_213 = 3.4e+08
214. R214: S3YPeHAmBmm <=> S3YPpHmAmBmm
   rate = k1_214 * S3YPeHAmBmm - k2_214 * S3YPpHmAmBmm
   with k1_214 = 4.8e+08, k2_214 = 3.4e+08
215. R215: S3YpPeHAmBmm <=> S3YpPpHmAmBmm
   rate = k1_215 * S3YpPeHAmBmm - k2_215 * S3YpPpHmAmBmm
   with k1_215 = 4.8e+08, k2_215 = 3.4e+08
216. R216: iS3YpPeHAmBmm <=> iS3YpPpHmAmBmm
   rate = k1_216 * iS3YpPeHAmBmm - k2_216 * iS3YpPpHmAmBmm
   with k1_216 = 4.8e+08, k2_216 = 3.4e+08
217. R217: S0YPpHmAB <=> S0YPpHAmB
   rate = k1_217 * S0YPpHmAB - k2_217 * S0YPpHAmB
   with k1_217 = 2.3e+09, k2_217 = 0
218. R218: S0YpPpHmAB <=> S0YpPpHAmB
   rate = k1_218 * S0YpPpHmAB - k2_218 * S0YpPpHAmB
   with k1_218 = 2.3e+09, k2_218 = 0
219. R219: iS0YpPpHmAB <=> iS0YpPpHAmB
   rate = k1_219 * iS0YpPpHmAB - k2_219 * iS0YpPpHAmB
   with k1_219 = 2.3e+09, k2_219 = 0
220. R220: S1YPpHmAB <=> S1YPpHAmB
   rate = k1_220 * S1YPpHmAB - k2_220 * S1YPpHAmB
   with k1_220 = 2.3e+09, k2_220 = 0
221. R221: S1YpPpHmAB <=> S1YpPpHAmB
   rate = k1_221 * S1YpPpHmAB - k2_221 * S1YpPpHAmB
   with k1_221 = 2.3e+09, k2_221 = 0
222. R222: iS1YpPpHmAB <=> iS1YpPpHAmB
   rate = k1_222 * iS1YpPpHmAB - k2_222 * iS1YpPpHAmB
   with k1_222 = 2.3e+09, k2_222 = 0
223. R223: S2YPpHmAB <=> S2YPpHAmB
   rate = k1_223 * S2YPpHmAB - k2_223 * S2YPpHAmB
   with k1_223 = 2.3e+09, k2_223 = 0
224. R224: S2YpPpHmAB <=> S2YpPpHAmB
   rate = k1_224 * S2YpPpHmAB - k2_224 * S2YpPpHAmB
   with k1_224 = 2.3e+09, k2_224 = 0
225. R225: iS2YpPpHmAB <=> iS2YpPpHAmB
   rate = k1_225 * iS2YpPpHmAB - k2_225 * iS2YpPpHAmB
   with k1_225 = 2.3e+09, k2_225 = 0
226. R226: S3YPpHmAB <=> S3YPpHAmB
   rate = k1_226 * S3YPpHmAB - k2_226 * S3YPpHAmB
   with k1_226 = 2.3e+09, k2_226 = 0
227. R227: S3YpPpHmAB <=> S3YpPpHAmB
   rate = k1_227 * S3YpPpHmAB - k2_227 * S3YpPpHAmB
   with k1_227 = 2.3e+09, k2_227 = 0
228. R228: iS3YpPpHmAB <=> iS3YpPpHAmB
   rate = k1_228 * iS3YpPpHmAB - k2_228 * iS3YpPpHAmB
   with k1_228 = 2.3e+09, k2_228 = 0
229. R229: S0YPHmAB <=> S0YPHAmB
   rate = k1_229 * S0YPHmAB - k2_229 * S0YPHAmB
   with k1_229 = 2.3e+09, k2_229 = 0
230. R230: S0YpPHmAB <=> S0YpPHAmB
   rate = k1_230 * S0YpPHmAB - k2_230 * S0YpPHAmB
   with k1_230 = 2.3e+09, k2_230 = 0
231. R231: iS0YpPHmAB <=> iS0YpPHAmB
   rate = k1_231 * iS0YpPHmAB - k2_231 * iS0YpPHAmB
   with k1_231 = 2.3e+09, k2_231 = 0
232. R232: S1YPHmAB <=> S1YPHAmB
   rate = k1_232 * S1YPHmAB - k2_232 * S1YPHAmB
   with k1_232 = 2.3e+09, k2_232 = 0
233. R233: S1YpPHmAB <=> S1YpPHAmB
   rate = k1_233 * S1YpPHmAB - k2_233 * S1YpPHAmB
   with k1_233 = 2.3e+09, k2_233 = 0
234. R234: iS1YpPHmAB <=> iS1YpPHAmB
   rate = k1_234 * iS1YpPHmAB - k2_234 * iS1YpPHAmB
   with k1_234 = 2.3e+09, k2_234 = 0
235. R235: S2YPHmAB <=> S2YPHAmB
   rate = k1_235 * S2YPHmAB - k2_235 * S2YPHAmB
   with k1_235 = 2.3e+09, k2_235 = 0
236. R236: S2YpPHmAB <=> S2YpPHAmB
   rate = k1_236 * S2YpPHmAB - k2_236 * S2YpPHAmB
   with k1_236 = 2.3e+09, k2_236 = 0
237. R237: iS2YpPHmAB <=> iS2YpPHAmB
   rate = k1_237 * iS2YpPHmAB - k2_237 * iS2YpPHAmB
   with k1_237 = 2.3e+09, k2_237 = 0
238. R238: S3YPHmAB <=> S3YPHAmB
   rate = k1_238 * S3YPHmAB - k2_238 * S3YPHAmB
   with k1_238 = 2.3e+09, k2_238 = 0
239. R239: S3YpPHmAB <=> S3YpPHAmB
   rate = k1_239 * S3YpPHmAB - k2_239 * S3YpPHAmB
   with k1_239 = 2.3e+09, k2_239 = 0
240. R240: iS3YpPHmAB <=> iS3YpPHAmB
   rate = k1_240 * iS3YpPHmAB - k2_240 * iS3YpPHAmB
   with k1_240 = 2.3e+09, k2_240 = 0
241. R241: S0YPeHmAB <=> S0YPeHAmB
   rate = k1_241 * S0YPeHmAB - k2_241 * S0YPeHAmB
   with k1_241 = 2.3e+09, k2_241 = 0
242. R242: S0YpPeHmAB <=> S0YpPeHAmB
   rate = k1_242 * S0YpPeHmAB - k2_242 * S0YpPeHAmB
   with k1_242 = 2.3e+09, k2_242 = 0
243. R243: iS0YpPeHmAB <=> iS0YpPeHAmB
   rate = k1_243 * iS0YpPeHmAB - k2_243 * iS0YpPeHAmB
   with k1_243 = 2.3e+09, k2_243 = 0
244. R244: S1YPeHmAB <=> S1YPeHAmB
   rate = k1_244 * S1YPeHmAB - k2_244 * S1YPeHAmB
   with k1_244 = 2.3e+09, k2_244 = 0
245. R245: S1YpPeHmAB <=> S1YpPeHAmB
   rate = k1_245 * S1YpPeHmAB - k2_245 * S1YpPeHAmB
   with k1_245 = 2.3e+09, k2_245 = 0
246. R246: iS1YpPeHmAB <=> iS1YpPeHAmB
   rate = k1_246 * iS1YpPeHmAB - k2_246 * iS1YpPeHAmB
   with k1_246 = 2.3e+09, k2_246 = 0
247. R247: S2YPeHmAB <=> S2YPeHAmB
   rate = k1_247 * S2YPeHmAB - k2_247 * S2YPeHAmB
   with k1_247 = 2.3e+09, k2_247 = 0
248. R248: S2YpPeHmAB <=> S2YpPeHAmB
   rate = k1_248 * S2YpPeHmAB - k2_248 * S2YpPeHAmB
   with k1_248 = 2.3e+09, k2_248 = 0
249. R249: iS2YpPeHmAB <=> iS2YpPeHAmB
   rate = k1_249 * iS2YpPeHmAB - k2_249 * iS2YpPeHAmB
   with k1_249 = 2.3e+09, k2_249 = 0
250. R250: S3YPeHmAB <=> S3YPeHAmB
   rate = k1_250 * S3YPeHmAB - k2_250 * S3YPeHAmB
   with k1_250 = 2.3e+09, k2_250 = 0
251. R251: S3YpPeHmAB <=> S3YpPeHAmB
   rate = k1_251 * S3YpPeHmAB - k2_251 * S3YpPeHAmB
   with k1_251 = 2.3e+09, k2_251 = 0
252. R252: iS3YpPeHmAB <=> iS3YpPeHAmB
   rate = k1_252 * iS3YpPeHmAB - k2_252 * iS3YpPeHAmB
   with k1_252 = 2.3e+09, k2_252 = 0
253. R253: S0YPpHmABm <=> S0YPpHAmBm
   rate = k1_253 * S0YPpHmABm - k2_253 * S0YPpHAmBm
   with k1_253 = 2.3e+09, k2_253 = 0
254. R254: S0YpPpHmABm <=> S0YpPpHAmBm
   rate = k1_254 * S0YpPpHmABm - k2_254 * S0YpPpHAmBm
   with k1_254 = 2.3e+09, k2_254 = 0
255. R255: iS0YpPpHmABm <=> iS0YpPpHAmBm
   rate = k1_255 * iS0YpPpHmABm - k2_255 * iS0YpPpHAmBm
   with k1_255 = 2.3e+09, k2_255 = 0
256. R256: S1YPpHmABm <=> S1YPpHAmBm
   rate = k1_256 * S1YPpHmABm - k2_256 * S1YPpHAmBm
   with k1_256 = 2.3e+09, k2_256 = 0
257. R257: S1YpPpHmABm <=> S1YpPpHAmBm
   rate = k1_257 * S1YpPpHmABm - k2_257 * S1YpPpHAmBm
   with k1_257 = 2.3e+09, k2_257 = 0
258. R258: iS1YpPpHmABm <=> iS1YpPpHAmBm
   rate = k1_258 * iS1YpPpHmABm - k2_258 * iS1YpPpHAmBm
   with k1_258 = 2.3e+09, k2_258 = 0
259. R259: S2YPpHmABm <=> S2YPpHAmBm
   rate = k1_259 * S2YPpHmABm - k2_259 * S2YPpHAmBm
   with k1_259 = 2.3e+09, k2_259 = 0
260. R260: S2YpPpHmABm <=> S2YpPpHAmBm
   rate = k1_260 * S2YpPpHmABm - k2_260 * S2YpPpHAmBm
   with k1_260 = 2.3e+09, k2_260 = 0
261. R261: iS2YpPpHmABm <=> iS2YpPpHAmBm
   rate = k1_261 * iS2YpPpHmABm - k2_261 * iS2YpPpHAmBm
   with k1_261 = 2.3e+09, k2_261 = 0
262. R262: S3YPpHmABm <=> S3YPpHAmBm
   rate = k1_262 * S3YPpHmABm - k2_262 * S3YPpHAmBm
   with k1_262 = 2.3e+09, k2_262 = 0
263. R263: S3YpPpHmABm <=> S3YpPpHAmBm
   rate = k1_263 * S3YpPpHmABm - k2_263 * S3YpPpHAmBm
   with k1_263 = 2.3e+09, k2_263 = 0
264. R264: iS3YpPpHmABm <=> iS3YpPpHAmBm
   rate = k1_264 * iS3YpPpHmABm - k2_264 * iS3YpPpHAmBm
   with k1_264 = 2.3e+09, k2_264 = 0
265. R265: S0YPHmABm <=> S0YPHAmBm
   rate = k1_265 * S0YPHmABm - k2_265 * S0YPHAmBm
   with k1_265 = 2.3e+09, k2_265 = 0
266. R266: S0YpPHmABm <=> S0YpPHAmBm
   rate = k1_266 * S0YpPHmABm - k2_266 * S0YpPHAmBm
   with k1_266 = 2.3e+09, k2_266 = 0
267. R267: iS0YpPHmABm <=> iS0YpPHAmBm
   rate = k1_267 * iS0YpPHmABm - k2_267 * iS0YpPHAmBm
   with k1_267 = 2.3e+09, k2_267 = 0
268. R268: S1YPHmABm <=> S1YPHAmBm
   rate = k1_268 * S1YPHmABm - k2_268 * S1YPHAmBm
   with k1_268 = 2.3e+09, k2_268 = 0
269. R269: S1YpPHmABm <=> S1YpPHAmBm
   rate = k1_269 * S1YpPHmABm - k2_269 * S1YpPHAmBm
   with k1_269 = 2.3e+09, k2_269 = 0
270. R270: iS1YpPHmABm <=> iS1YpPHAmBm
   rate = k1_270 * iS1YpPHmABm - k2_270 * iS1YpPHAmBm
   with k1_270 = 2.3e+09, k2_270 = 0
271. R271: S2YPHmABm <=> S2YPHAmBm
   rate = k1_271 * S2YPHmABm - k2_271 * S2YPHAmBm
   with k1_271 = 2.3e+09, k2_271 = 0
272. R272: S2YpPHmABm <=> S2YpPHAmBm
   rate = k1_272 * S2YpPHmABm - k2_272 * S2YpPHAmBm
   with k1_272 = 2.3e+09, k2_272 = 0
273. R273: iS2YpPHmABm <=> iS2YpPHAmBm
   rate = k1_273 * iS2YpPHmABm - k2_273 * iS2YpPHAmBm
   with k1_273 = 2.3e+09, k2_273 = 0
274. R274: S3YPHmABm <=> S3YPHAmBm
   rate = k1_274 * S3YPHmABm - k2_274 * S3YPHAmBm
   with k1_274 = 2.3e+09, k2_274 = 0
275. R275: S3YpPHmABm <=> S3YpPHAmBm
   rate = k1_275 * S3YpPHmABm - k2_275 * S3YpPHAmBm
   with k1_275 = 2.3e+09, k2_275 = 0
276. R276: iS3YpPHmABm <=> iS3YpPHAmBm
   rate = k1_276 * iS3YpPHmABm - k2_276 * iS3YpPHAmBm
   with k1_276 = 2.3e+09, k2_276 = 0
277. R277: S0YPeHmABm <=> S0YPeHAmBm
   rate = k1_277 * S0YPeHmABm - k2_277 * S0YPeHAmBm
   with k1_277 = 2.3e+09, k2_277 = 0
278. R278: S0YpPeHmABm <=> S0YpPeHAmBm
   rate = k1_278 * S0YpPeHmABm - k2_278 * S0YpPeHAmBm
   with k1_278 = 2.3e+09, k2_278 = 0
279. R279: iS0YpPeHmABm <=> iS0YpPeHAmBm
   rate = k1_279 * iS0YpPeHmABm - k2_279 * iS0YpPeHAmBm
   with k1_279 = 2.3e+09, k2_279 = 0
280. R280: S1YPeHmABm <=> S1YPeHAmBm
   rate = k1_280 * S1YPeHmABm - k2_280 * S1YPeHAmBm
   with k1_280 = 2.3e+09, k2_280 = 0
281. R281: S1YpPeHmABm <=> S1YpPeHAmBm
   rate = k1_281 * S1YpPeHmABm - k2_281 * S1YpPeHAmBm
   with k1_281 = 2.3e+09, k2_281 = 0
282. R282: iS1YpPeHmABm <=> iS1YpPeHAmBm
   rate = k1_282 * iS1YpPeHmABm - k2_282 * iS1YpPeHAmBm
   with k1_282 = 2.3e+09, k2_282 = 0
283. R283: S2YPeHmABm <=> S2YPeHAmBm
   rate = k1_283 * S2YPeHmABm - k2_283 * S2YPeHAmBm
   with k1_283 = 2.3e+09, k2_283 = 0
284. R284: S2YpPeHmABm <=> S2YpPeHAmBm
   rate = k1_284 * S2YpPeHmABm - k2_284 * S2YpPeHAmBm
   with k1_284 = 2.3e+09, k2_284 = 0
285. R285: iS2YpPeHmABm <=> iS2YpPeHAmBm
   rate = k1_285 * iS2YpPeHmABm - k2_285 * iS2YpPeHAmBm
   with k1_285 = 2.3e+09, k2_285 = 0
286. R286: S3YPeHmABm <=> S3YPeHAmBm
   rate = k1_286 * S3YPeHmABm - k2_286 * S3YPeHAmBm
   with k1_286 = 2.3e+09, k2_286 = 0
287. R287: S3YpPeHmABm <=> S3YpPeHAmBm
   rate = k1_287 * S3YpPeHmABm - k2_287 * S3YpPeHAmBm
   with k1_287 = 2.3e+09, k2_287 = 0
288. R288: iS3YpPeHmABm <=> iS3YpPeHAmBm
   rate = k1_288 * iS3YpPeHmABm - k2_288 * iS3YpPeHAmBm
   with k1_288 = 2.3e+09, k2_288 = 0
289. R289: S0YPpHmABmm <=> S0YPpHAmBmm
   rate = k1_289 * S0YPpHmABmm - k2_289 * S0YPpHAmBmm
   with k1_289 = 2.3e+09, k2_289 = 0
290. R290: S0YpPpHmABmm <=> S0YpPpHAmBmm
   rate = k1_290 * S0YpPpHmABmm - k2_290 * S0YpPpHAmBmm
   with k1_290 = 2.3e+09, k2_290 = 0
291. R291: iS0YpPpHmABmm <=> iS0YpPpHAmBmm
   rate = k1_291 * iS0YpPpHmABmm - k2_291 * iS0YpPpHAmBmm
   with k1_291 = 2.3e+09, k2_291 = 0
292. R292: S1YPpHmABmm <=> S1YPpHAmBmm
   rate = k1_292 * S1YPpHmABmm - k2_292 * S1YPpHAmBmm
   with k1_292 = 2.3e+09, k2_292 = 0
293. R293: S1YpPpHmABmm <=> S1YpPpHAmBmm
   rate = k1_293 * S1YpPpHmABmm - k2_293 * S1YpPpHAmBmm
   with k1_293 = 2.3e+09, k2_293 = 0
294. R294: iS1YpPpHmABmm <=> iS1YpPpHAmBmm
   rate = k1_294 * iS1YpPpHmABmm - k2_294 * iS1YpPpHAmBmm
   with k1_294 = 2.3e+09, k2_294 = 0
295. R295: S2YPpHmABmm <=> S2YPpHAmBmm
   rate = k1_295 * S2YPpHmABmm - k2_295 * S2YPpHAmBmm
   with k1_295 = 2.3e+09, k2_295 = 0

This is Jablonsky2008_kinetic_model_of_monomeric_PSII (BioModels MODEL3631586579).

Publication: PMID 18845578

This is a kinetic model of the monomeric photosystem II (PSII).
The model is partially based on the earlier model used for simulation of the flash-induced period-four damped oscillation of oxygen evolution and chlorophyll fluorescence (Jablonsky J and Lazar D (2008) Biophys J, 94: 2725-2736 pubmedID: 18178650 ). For short description of reactions and initial concentrations, see the notes in the model file. For explanation of the value of the rate constants, see: Lazar D (2003) J. theor. Biol. 220:469-503 pubmedID: 12623282 ; Jablonsky J and Lazar D, 2008 Biophys J, 94: 2725-2736 pubmedID: 18178650 and Jablonsky, Susila and Lazar, 2008, DOI: 10.1093/bioinformatics/btn530 pubmedID: 18845578 ).
The oxygen signal in the model is defined as a maximum of the sum of concentrations of the model forms in the iS3Yp-state (handled in MATLAB). This version of model cannot be used for simulation of the chlorophyll fluorescence because for simplicity the reactions behind the loss of excited state are not considered.
The meaning of the particular letters in the model is as follows: P – P680 (special chlorophyll pair), H – pheophytin, A – QA (the first quinone electron acceptor), B – QB (the second quinone electron acceptor), PQ – oxidized plastoquinone molecules in the PQ pool, PQH – reduced and protonated PQ molecules in the PQ pool, Y/Yp – reduced/oxidized state of tyrosine 161-D1, YD/YDox – reduced/oxidized state of tyrosine 160-D2, Sn (n = 0, 1, 2, 3) – the S-states of oxygen evolving complex (OEC), iSn (n = 0, 1, 2, 3) – the intermediate S-states of OEC.
All reactions describing electron transport through PSII entered into the model are assumed to be first order reactions with respect to one reactant and are defined as mass action reactions. This approach enables to consider D1-Y161 (YZ) and oxygen evolving complex (OEC) as the integral parts of the PSII, in contrary of the multi-units PSII model (Jablonsky and Lazar, 2008, Biophys J, 94: 2725-2736 pubmedID: 18178650 ) or model of dimeric PSII (Jablonsky, Susila and Lazar, 2008, DOI: 10.1093/bioinformatics/btn530).
initial conditions:
S1=100%,
YDox=89%
PHABm = 0.25
PHAB = 0.75
list of reactions:
R1-R144 ... excitation
R145- R180... charge separation_open
R181- R216... charge separation_closed
R217-R324 ... charge stabilisation
R325-R360 ... recombination PpHm (P680+pheophytin-)
R361-R396... recombination PpAm (P680+QA-)
R397-R399 ... recombination S2Am (S2-state of OEC and QA-)
R400-R471 ... electron transfer from QA to QB
R472-R543 ... electron transfer from QA to QB-
R544-R687 ... exchange of double reduced QB by free plastoquinone molecule from the PQ pool
R688 ... Ox/red PQ and PQH
R689-R700 ... reduction of Pp by Yz in S0
R701-R712 ... reduction of Pp by Yz in S1
R713-R724 ... reduction of Pp by Yz in S2
R725-R736 ... reduction of Pp by Yz in S3
R737-R784 ... formation of the intermediated S-states iS0,1,2, 3
R785-R832 ... electron donation from OEC to YZox during the S0->S1, S1->S2, S2->S3, S3->S0 transitions (Kok cycle)
R833-R850 ... YD oxidation by S3/S2 state of OEC; YDox reduction by S0 state of OEC (part 2 of 5)